Reaction: a wax ester + CoA = a fatty acyl-CoA + a long chain fatty alcohol
Not balanced or not checked.
Compounds:
- a wax ester (MNXM10887; chebi:10036), CO2*2, charge 0, SMILES [*]OC([*])=O
- CoA (MNXM727276; chebi:57287), C21H32N7O16P3S, charge -4, SMILES CC(C)(COP(=O)([O-])OP(=O)([O-])OC[C@H]1O[C@@H](N2C=NC3=C2N=CN=C3N)[C@H](O)[C@@H]1OP(=O)([O-])[O-])[C@@H](O)C(=O)NCCC(=O)NCCS
- a fatty acyl-CoA (MNXM1371183; chebi:77636), C22H31N7O17P3S*, charge -4, SMILES [*]C(=O)SCCNC(=O)CCNC(=O)[C@H](O)C(C)(C)COP(=O)([O-])OP(=O)([O-])OC[C@H]1O[C@@H](N2C=NC3=C2N=CN=C3N)[C@H](O)[C@@H]1OP(=O)([O-])[O-]
- a long chain fatty alcohol (MNXM731260; chebi:17135), H4O*, charge 0, SMILES [H]O[*]([H])([H])[H]

The same reaction in each source database:
- Rhea: a long chain fatty alcohol + a fatty acyl-CoA = a long-chain alcohol wax ester + CoA

Names: long-chain-alcohol O-fatty-acyltransferase
EC numbers: 2.3.1.75 (long-chain-alcohol O-fatty-acyltransferase)
Source identifiers: Rhea 38443
MetaNetX MNXR167468
